Transport reactions in Lactiplantibacillus plantarum JDM1
Subsystem of Koduru2022 - Lactobacillus plantarum JDM1 (BioModels MODEL2210190007), a genome-scale metabolic model of Lactiplantibacillus plantarum JDM1. It holds 181 reactions and 173 genes.

reaction | equation | compartment | EC | gene rule | PMID
2HXICT6: L-2-hydroxyisocaproate transport (H+ symport) | L-2-hydroxyisocaproate (2hxic-L_c) + H+ (h_c) <=> L-2-hydroxyisocaproate (2hxic-L_e) + H+ (h_e) | cytosol | - | - | -
2MBALtr: 2-methylbutanal transport | 2-Methylbutanal (2mbal_c) <=> 2-Methylbutanal (2mbal_e) | cytosol | - | - | -
2MBAt6: 2-methylbutanoic acid transport (H-symport) | 2-methyl butanoic acid (2mba_c) + H+ (h_c) <=> 2-methyl butanoic acid (2mba_e) + H+ (h_e) | cytosol | - | - | -
2MBOLt: 2-methylbutanol transport | 2-methylbutanol (2mbol_c) <=> 2-methylbutanol (2mbol_e) | cytosol | - | - | -
2MPALt: 2-methylpropanal transport | 2-methylpropanal (2mpal_c) <=> 2-methylpropanal (2mpal_e) | cytosol | - | - | -
2MPAt6: 2-methylpropanoic acid transport (H-symport) | 2-methylpropanoic acid (2mpa_c) + H+ (h_c) <=> 2-methylpropanoic acid (2mpa_e) + H+ (h_e) | cytosol | - | - | -
2MPOLt: 2-methylpropanol transport | 2-methylpropanol (2mpol_c) <=> 2-methylpropanol (2mpol_e) | cytosol | - | - | -
3MBALt: 3-methylbutanal transport | 3-methylbutanal (3mbal_c) <=> 3-methylbutanal (3mbal_e) | cytosol | - | - | -
3MBAt6: 3-methylbutanoic acid transport (H-symport) | 3-methylbutanoic acid (3mba_c) + H+ (h_c) <=> 3-methylbutanoic acid (3mba_e) + H+ (h_e) | cytosol | - | - | -
3MBOLt: 3-methylbutanol transport | 3-methylbutanol (3mbol_c) <=> 3-methylbutanol (3mbol_e) | cytosol | - | - | -
ACALDt: acetaldehyde reversible transport | Acetaldehyde (acald_e) <=> Acetaldehyde (acald_c) | cytosol | - | - | -
ACGALpts: N-acetylgalactosamine transport via PEP:Pyr PTS | N-Acetyl-D-galactosamine + Phosphoenolpyruvate => N-acetylgalactosamine 6-phosphate + Pyruvate | cytosol | 2.7.1.69 | COBRAProtein25 and COBRAProtein26 and COBRAProtein27 and COBRAProtein28 and COBRAProtein23 and COBRAProtein24 | -
PYRt2: pyruvate reversible transport via proton symport | H+ (h_e) + Pyruvate (pyr_e) <=> H+ (h_c) + Pyruvate (pyr_c) | cytosol | - | - | -
ARBTpts: arbutin transport via PEP Pyr PTS | arbt + Phosphoenolpyruvate <=> Arbutin 6-phosphate + Pyruvate | cytosol | 2.7.1.69 | COBRAProtein24 | -
GAMpts: D glucosamine transport via PEP Pyr PTS | gam + Phosphoenolpyruvate <=> D-Glucosamine 6-phosphate + Pyruvate | cytosol | 2.7.1.69 | COBRAProtein24 | -
ACGAMpts: N-Acetyl-D-glucosamine transport via PEP:Pyr PTS | N-Acetyl-D-glucosamine + Phosphoenolpyruvate => N-Acetyl-D-glucosamine 6-phosphate + Pyruvate | cytosol | 2.7.1.69 | (COBRAProtein31 and COBRAProtein23 and COBRAProtein24) or (COBRAProtein32 and COBRAProtein23 and COBRAProtein24) | -
ACt6: acetate transport in/out via proton symport | Acetate (ac_e) + H+ (h_e) <=> Acetate (ac_c) + H+ (h_c) | cytosol | - | - | -
ACTNdiff: (R)-acetoin diffusion | (R)-Acetoin (actn-R_e) <=> (R)-Acetoin (actn-R_c) | cytosol | - | - | -
ADEt2: adenine transport via proton symport (reversible) | Adenine (ade_e) + H+ (h_e) <=> Adenine (ade_c) + H+ (h_c) | cytosol | - | - | -
AEPabc: 2-Aminoethyl phosphonate (AEP) transport via ABC system | (2-Aminoethyl)phosphonate + ATP + H2O => (2-Aminoethyl)phosphonate + ADP + H+ + Phosphate | cytosol | - | (COBRAProtein70 and COBRAProtein71 and COBRAProtein69) or (COBRAProtein70 and COBRAProtein71 and COBRAProtein68) | -
ALA_Dt6: D alanine transport inout via proton symport | D-Alanine (ala-D_e) + H+ (h_e) <=> D-Alanine (ala-D_c) + H+ (h_c) | cytosol | - | COBRAProtein86 | -
ALA_Lt6: L alanine transport inout via proton symport | L-Alanine (ala-L_e) + H+ (h_e) <=> L-Alanine (ala-L_c) + H+ (h_c) | cytosol | - | COBRAProtein86 | -
ARAB-Lt: L-arabinoase extracellular transport | L-Arabinose (arab-L_e) <=> L-Arabinose (arab-L_c) | cytosol | - | COBRAProtein99 | -
ARGt2: L-arginine transport in via proton symport | L-Arginine (arg-L_e) + H+ (h_e) <=> L-Arginine (arg-L_c) + H+ (h_c) | cytosol | - | - | -
ASNt2: L-asparagine transport in via proton symport | L-Asparagine (asn-L_e) + H+ (h_e) <=> L-Asparagine (asn-L_c) + H+ (h_c) | cytosol | - | - | -
ASPt2: L-aspartate transport in via proton symport | L-Aspartate (asp-L_e) + H+ (h_e) <=> L-Aspartate (asp-L_c) + H+ (h_c) | cytosol | - | - | -
BTDt1-RR: (R,R)-butanediol transport in/out via diffusion reversible | (R,R)-2,3-Butanediol (btd-RR_c) <=> (R,R)-2,3-Butanediol (btd-RR_e) | cytosol | - | - | -
BTNt2: Biotin uptake | Biotin (btn_e) + H+ (h_e) => Biotin (btn_c) + H+ (h_c) | cytosol | - | COBRAProtein133 | -
BZALt: benzaldehyde transport | Benzaldehyde (bzal_c) <=> Benzaldehyde (bzal_e) | cytosol | - | - | -
CELBpts: cellobiose transport via PEP:Pyr PTS | cellobiose + Phosphoenolpyruvate => 6-Phospho-beta-D-glucosyl-(1,4)-D-glucose + Pyruvate | cytosol | 2.7.1.69 | (COBRAProtein146 and COBRAProtein147 and COBRAProtein148) or (COBRAProtein144 and COBRAProtein145 and COBRAProtein23 and COBRAProtein24) | -
CHLabc: choline transport via ABC system | ATP + Choline + H2O => ADP + Choline + H+ + Phosphate | cytosol | - | (COBRAProtein151 and COBRAProtein152) or (COBRAProtein153 and COBRAProtein154 and COBRAProtein155 and COBRAProtein156) | -
CHLt6: choline transport in/out via proton symport | Choline (chol_e) + H+ (h_e) <=> Choline (chol_c) + H+ (h_c) | cytosol | - | COBRAProtein157 | -
CITLACap: Citrate/lactate exchange | Citrate (cit_e) + L-Lactate (lac-L_c) => Citrate (cit_c) + L-Lactate (lac-L_e) | cytosol | - | - | -
CITt6: citrate transport in/out via proton symport | Citrate (cit_e) + H+ (h_e) <=> Citrate (cit_c) + H+ (h_c) | cytosol | - | - | -
CO2tr: CO2 transport out via diffusion | CO2 (co2_e) <=> CO2 (co2_c) | cytosol | - | - | -
CSNt6: cytosine transport in/out via proton symporter | Cytosine (csn_e) + H+ (h_e) <=> Cytosine (csn_c) + H+ (h_c) | cytosol | - | COBRAProtein182 | -
CYSt2: L-cysteine transport in via proton symport | L-Cysteine (cys-L_e) + H+ (h_e) <=> L-Cysteine (cys-L_c) + H+ (h_c) | cytosol | - | - | -
DHAt: Dihydroxyacetone transport via facilitated diffusion | Dihydroxyacetone (dha_e) <=> Dihydroxyacetone (dha_c) | cytosol | - | COBRAProtein217 | -
DIACTt: diacetyl diffusion | Diacetyl (diact_c) <=> Diacetyl (diact_e) | cytosol | - | - | -
D-LACt2: D-lactate transport via proton symport | H+ (h_e) + D-Lactate (lac-D_e) <=> H+ (h_c) + D-Lactate (lac-D_c) | cytosol | - | COBRAProtein234 | -
DRIBt2: deoxyribose transport in via proton symporter | Deoxyribose (drib_e) + H+ (h_e) => Deoxyribose (drib_c) + H+ (h_c) | cytosol | - | COBRAProtein115 | -
ETOHt1: ethanol transport in/out via diffusion | Ethanol (etoh_e) <=> Ethanol (etoh_c) | cytosol | - | - | -
FE2abc: iron II transport via ABC system | ATP + Fe2+ + H2O => ADP + Fe2+ + H+ + Phosphate | cytosol | - | COBRAProtein258 | -
FOLt: folate transport via proton simport | Folate (fol_e) + H+ (h_e) <=> Folate (fol_c) + H+ (h_c) | cytosol | - | - | -
FORt2: formate transport in via proton symport | Formate (for_e) + H+ (h_e) <=> Formate (for_c) + H+ (h_c) | cytosol | - | - | -
FRUpts: D-fructose transport via PEP:Pyr PTS | D-Fructose + Phosphoenolpyruvate => D-Fructose 1-phosphate + Pyruvate | cytosol | 2.7.1.69 | COBRAProtein278 and COBRAProtein23 and COBRAProtein24 | -
GABAt6: 4-aminobutyrate transport in/out via proton symport | 4-Aminobutanoate (4abut_e) + H+ (h_e) <=> 4-Aminobutanoate (4abut_c) + H+ (h_c) | cytosol | - | COBRAProtein290 | -
GALTpts: Galactitol transport via PEP:Pyr PTS | Galactitol + Phosphoenolpyruvate => Galactitol 1-phosphate + Pyruvate | cytosol | 2.7.1.69 | (COBRAProtein301 and COBRAProtein302 and COBRAProtein303) or (COBRAProtein298 and COBRAProtein299 and COBRAProtein300 and COBRAProtein23 and COBRAProtein24) | -
GLCNt2: D-gluconate transport via proton symport | D-Gluconate (glcn-D_e) + H+ (h_e) <=> D-Gluconate (glcn-D_c) + H+ (h_c) | cytosol | - | COBRAProtein316 | -
GLCpts: D-glucose transport via PEP:Pyr PTS | D-Glucose + Phosphoenolpyruvate => D-Glucose 6-phosphate + Pyruvate | cytosol | 2.7.1.69 | (COBRAProtein31 and COBRAProtein23 and COBRAProtein24) or (COBRAProtein318 and COBRAProtein319 and COBRAProtein23 and COBRAProtein24) | -
GLNabc: L-glutamine transport via ABC system | ATP + L-Glutamine + H2O => ADP + L-Glutamine + H+ + Phosphate | cytosol | 3.6.3.21 | (COBRAProtein324 and COBRAProtein325) or (COBRAProtein331 and COBRAProtein332 and COBRAProtein333) or (COBRAProtein329 and COBRAProtein330) or (COBRAProtein326 and COBRAProtein327 and COBRAProtein311 and COBRAProtein328) | -
GLUabc: L glutamate transport via ABC system | ATP + L-Glutamate + H2O => ADP + L-Glutamate + H+ + Phosphate | cytosol | 3.6.3.21 | COBRAProtein329 | -
GLUt6: L-glutamate transport in via proton symport | L-Glutamate (glu-L_e) + H+ (h_e) <=> L-Glutamate (glu-L_c) + H+ (h_c) | cytosol | - | COBRAProtein349 | -
GLYBabc: glycine betaine transport via ABC system | ATP + Glycine betaine + H2O => ADP + Glycine betaine + H+ + Phosphate | cytosol | - | (COBRAProtein151 and COBRAProtein152) or (COBRAProtein153 and COBRAProtein154 and COBRAProtein155 and COBRAProtein156) | -
GLYBt6: betaine (glycine betaine) transport in/out via proton symport | Glycine betaine (glyb_e) + H+ (h_e) <=> Glycine betaine (glyb_c) + H+ (h_c) | cytosol | - | COBRAProtein157 | -
GLYCLTt2r: glycolate transport via proton symport | Glycolate (glyclt_e) + H+ (h_e) <=> Glycolate (glyclt_c) + H+ (h_c) | cytosol | - | - | -
GLYCt1: glycerol transport via uniport (facilitated diffusion) | Glycerol (glyc_e) => Glycerol (glyc_c) | cytosol | - | COBRAProtein354 or COBRAProtein352 or COBRAProtein355 or COBRAProtein356 or COBRAProtein353 | -
GLYt6: glycine transport inout via proton symport | Glycine (gly_e) + H+ (h_e) <=> Glycine (gly_c) + H+ (h_c) | cytosol | - | COBRAProtein86 | -
GUAt2: guanine transport in via proton symport | Guanine (gua_e) + H+ (h_e) => Guanine (gua_c) + H+ (h_c) | cytosol | - | COBRAProtein182 or COBRAProtein379 or COBRAProtein380 | -
H2Ot5: H2O transport via diffusion | H2O (h2o_e) <=> H2O (h2o_c) | cytosol | - | - | -
HISt6: L-histidine transport in via proton symport | H+ (h_e) + L-Histidine (his-L_e) <=> H+ (h_c) + L-Histidine (his-L_c) | cytosol | - | - | -
HPLACt6: hydroxyphenyl lactate transport (H symport) | (R)-3-(4-Hydroxyphenyl)lactate (34hplac_c) + H+ (h_c) <=> (R)-3-(4-Hydroxyphenyl)lactate (34hplac_e) + H+ (h_e) | cytosol | - | - | -
HXANt2: hypoxanthine transport in via proton symport | H+ (h_e) + Hypoxanthine (hxan_e) => H+ (h_c) + Hypoxanthine (hxan_c) | cytosol | - | COBRAProtein379 or COBRAProtein380 | -
ILEabc: L-isoleucine transport via ABC system | ATP + H2O + L-Isoleucine => ADP + H+ + L-Isoleucine + Phosphate | cytosol | - | COBRAProtein405 and COBRAProtein406 and COBRAProtein407 and COBRAProtein408 and COBRAProtein409 | -
ILEt6: L-isoeucine transport in/out via proton symport | H+ (h_e) + L-Isoleucine (ile-L_e) <=> H+ (h_c) + L-Isoleucine (ile-L_c) | cytosol | - | COBRAProtein412 or COBRAProtein410 or COBRAProtein411 | -
IMLACt6: imidazole lactate transport (H+ symport) | H+ (h_c) + imidazole lactate (imlac_c) <=> H+ (h_e) + imidazole lactate (imlac_e) | cytosol | - | - | -
INDLACt: indolelactate diffusion | Indolelactate (indlac_c) => Indolelactate (indlac_e) | cytosol | - | - | -
INSt2r: inosine transport in via proton symport | H+ (h_e) + Inosine (ins_e) <=> H+ (h_c) + Inosine (ins_c) | cytosol | - | - | -
LCTSt6: lactose transport in/out via proton symport | H+ (h_e) + Lactose (lcts_e) <=> H+ (h_c) + Lactose (lcts_c) | cytosol | - | COBRAProtein425 or COBRAProtein426 | -
LEUabc: L-leucine transport via ABC system | ATP + H2O + L-Leucine => ADP + H+ + L-Leucine + Phosphate | cytosol | - | COBRAProtein405 and COBRAProtein406 and COBRAProtein407 and COBRAProtein408 and COBRAProtein409 | -
LEUt6: L-leucine transport in/out via proton symport | H+ (h_e) + L-Leucine (leu-L_e) <=> H+ (h_c) + L-Leucine (leu-L_c) | cytosol | - | COBRAProtein412 or COBRAProtein410 or COBRAProtein411 | -
L-LACt2: L-lactate reversible transport via proton symport | H+ (h_c) + L-Lactate (lac-L_c) => H+ (h_e) + L-Lactate (lac-L_e) | cytosol | - | COBRAProtein234 | -
LYSt6: L-lysine transport in/out via proton symport | H+ (h_e) + L-Lysine (lys-L_e) <=> H+ (h_c) + L-Lysine (lys-L_c) | cytosol | - | COBRAProtein438 | -
MALLACap: Malate/Lactate exchange | L-Lactate (lac-L_c) + L-Malate (mal-L_e) => L-Lactate (lac-L_e) + L-Malate (mal-L_c) | cytosol | 4.1.1.101 | COBRAProtein442 or COBRAProtein443 or COBRAProtein444 | -
MALt6: malate symporter | H+ (h_e) + L-Malate (mal-L_e) => H+ (h_c) + L-Malate (mal-L_c) | cytosol | - | COBRAProtein442 | -
MALTabc: maltose transport via ABC system | ATP + H2O + Maltose => ADP + H+ + Maltose + Phosphate | cytosol | 3.6.3.19 | COBRAProtein456 and COBRAProtein457 and COBRAProtein458 and COBRAProtein459 | -
MANpts: D-mannose transport via PEP:Pyr PTS | D-Mannose + Phosphoenolpyruvate => D-Mannose 6-phosphate + Pyruvate | cytosol | 2.7.1.69 | (COBRAProtein465 and COBRAProtein466 and COBRAProtein467 and COBRAProtein468) or (COBRAProtein464 and COBRAProtein465 and COBRAProtein466 and COBRAProtein23 and COBRAProtein24) | -
MELIBt2: melibiose transport in via symport | H+ (h_e) + Melibiose (melib_e) => H+ (h_c) + Melibiose (melib_c) | cytosol | - | COBRAProtein426 | -
METHALt: Methional transport | Methional (methal_c) <=> Methional (methal_e) | cytosol | - | - | -
METt6: L-methionine transport in via proton symport | H+ (h_e) + L-Methionine (met-L_e) <=> H+ (h_c) + L-Methionine (met-L_c) | cytosol | - | COBRAProtein479 | -
MNabc: manganese transport via ABC system | ATP + H2O + Mn2+ => ADP + H+ + Mn2+ + Phosphate | cytosol | 3.6.3.35 | COBRAProtein488 or COBRAProtein487 or COBRAProtein486 or COBRAProtein485 | -
NACUP: Nicotinic acid uptake | Nicotinate (nac_e) => Nicotinate (nac_c) | cytosol | - | - | -
NH4t: ammonia transport via diffusion | Ammonium (nh4_e) <=> Ammonium (nh4_c) | cytosol | - | COBRAProtein509 | -
NO2t3: nitrite transport out via proton antiport | H+ (h_e) + Nitrite (no2_c) => H+ (h_c) + Nitrite (no2_e) | cytosol | - | COBRAProtein511 | -
NO3abc: nitrate transport via ABC system | ATP + H2O + Nitrate => ADP + H+ + Nitrate + Phosphate | cytosol | - | COBRAProtein512 and COBRAProtein513 | -
O2tr: O2 transport in via diffusion | O2 (o2_e) <=> O2 (o2_c) | cytosol | - | - | -
OROt6: Orotic acid transport in/out via proton symporter | H+ (h_e) + Orotate (orot_e) <=> H+ (h_c) + Orotate (orot_c) | cytosol | - | - | -
PABAt: para aminobenzoic acid transport | 4-Aminobenzoate (4abz_e) <=> 4-Aminobenzoate (4abz_c) | cytosol | - | - | -
PACALDt: phenylacetaldehyde transport | Phenylacetaldehyde (pacald_c) <=> Phenylacetaldehyde (pacald_e) | cytosol | - | - | -
PDXt2: pyridoxin transport via proton symport | H+ (h_e) + Pyridoxine (pydxn_e) => H+ (h_c) + Pyridoxine (pydxn_c) | cytosol | - | - | -
PEAt: phenylethylalcohol transport | Phenylethyl alcohol (pea_c) <=> Phenylethyl alcohol (pea_e) | cytosol | - | - | -
PHENt: Phenol transport | Phenol (phenol_c) <=> Phenol (phenol_e) | cytosol | - | - | -
PHEt6: L-phenylalanine transport in/out via proton symport | H+ (h_e) + L-Phenylalanine (phe-L_e) <=> H+ (h_c) + L-Phenylalanine (phe-L_c) | cytosol | - | - | -
PHLACt: phenyl lactate diffusion | Phenyl lactate (phlac_c) => Phenyl lactate (phlac_e) | cytosol | - | - | -
PIabc: phosphate transport via ABC system | ATP + H2O + Phosphate => ADP + H+ + 2 Phosphate | cytosol | 3.6.3.27 | COBRAProtein588 and COBRAProtein589 and COBRAProtein590 and COBRAProtein591 and COBRAProtein592 and COBRAProtein593 and COBRAProtein594 | -
PIt6: phosphate transport in/out via proton symporter | H+ (h_e) + Phosphate (pi_e) => H+ (h_c) + Phosphate (pi_c) | cytosol | - | - | -
PNTOt2: Pantothenate reversible transport via proton symport | H+ (h_e) + (R)-Pantothenate (pnto-R_e) <=> H+ (h_c) + (R)-Pantothenate (pnto-R_c) | cytosol | - | - | -
PPIabc: diphosphate transport in via ABC system | ATP + H2O + Diphosphate => ADP + H+ + Phosphate + Diphosphate | cytosol | - | COBRAProtein588 and COBRAProtein589 and COBRAProtein590 and COBRAProtein591 and COBRAProtein592 and COBRAProtein593 and COBRAProtein594 | -
PROt6: L-proline transport in via proton symport | H+ (h_e) + L-Proline (pro-L_e) <=> H+ (h_c) + L-Proline (pro-L_c) | cytosol | - | - | -
PTRCabc: putrescine transport via ABC system | ATP + H2O + Putrescine => ADP + H+ + Phosphate + Putrescine | cytosol | 3.6.3.31 | COBRAProtein638 and COBRAProtein637 and COBRAProtein636 and COBRAProtein635 | -
PYDAMt: pyridoxamine transport | H+ (h_e) + Pyridoxamine (pydam_e) <=> H+ (h_c) + Pyridoxamine (pydam_c) | cytosol | - | - | -
RIBFLVt2: riboflavin transport in via proton symport | H+ (h_e) + Riboflavin (ribflv_e) => H+ (h_c) + Riboflavin (ribflv_c) | cytosol | - | COBRAProtein654 | -
RIBt2: ribose transport in via proton symporter | H+ (h_e) + D-Ribose (rib-D_e) => H+ (h_c) + D-Ribose (rib-D_c) | cytosol | - | COBRAProtein655 | -
RMNtpp: L-rhamnose transport via proton symport | H+ + rmn => H+ + L-Rhamnose | cytosol | - | COBRAProtein659 | -
SBTpts: D-sorbitol transport via PEP:Pyr PTS | Phosphoenolpyruvate + D-Sorbitol => Pyruvate + D-Sorbitol 6-phosphate | cytosol | 2.7.1.69 | (COBRAProtein668 and COBRAProtein669 and COBRAProtein670) or (COBRAProtein23 and COBRAProtein24) | -
SER_Dt6: D serine transport inout via proton symport | H+ (h_e) + D-Serine (ser-D_e) <=> H+ (h_c) + D-Serine (ser-D_c) | cytosol | - | COBRAProtein86 | -
SERt6: L-serine transport in/out via proton symport | H+ (h_e) + L-Serine (ser-L_e) <=> H+ (h_c) + L-Serine (ser-L_c) | cytosol | - | COBRAProtein678 | -
SO4t4: sulfate transport in/out via sodium symport | Sodium (na1_e) + Sulfate (so4_e) <=> Sodium (na1_c) + Sulfate (so4_c) | cytosol | - | COBRAProtein686 | -
SPMDabc: spermidine transport via ABC system | ATP + H2O + Spermidine => ADP + H+ + Phosphate + Spermidine | cytosol | 3.6.3.31 | COBRAProtein638 and COBRAProtein637 and COBRAProtein636 and COBRAProtein635 | -
SUCCt6: succinate transporter in/out via proton symport | H+ (h_e) + Succinate (succ_e) <=> H+ (h_c) + Succinate (succ_c) | cytosol | - | - | -
SUCpts: sucrose transport via PEP:Pyr PTS | Phosphoenolpyruvate + Sucrose => Pyruvate + Sucrose 6-phosphate | cytosol | 2.7.1.69 | COBRAProtein694 or (COBRAProtein695 and COBRAProtein23 and COBRAProtein24) or (COBRAProtein318 and COBRAProtein319 and COBRAProtein23 and COBRAProtein24) | -
THMabc: thiamine transport via ABC system | ATP + H2O + Thiamin => ADP + H+ + Phosphate + Thiamin | cytosol | - | - | -
THMDt2: thymidine transport in via proton symport | H+ (h_e) + Thymidine (thymd_e) => H+ (h_c) + Thymidine (thymd_c) | cytosol | - | COBRAProtein703 | -
THRt6: L-threonine transport in via proton symport | H+ (h_e) + L-Threonine (thr-L_e) <=> H+ (h_c) + L-Threonine (thr-L_c) | cytosol | - | - | -
TREpts: trehalose transport via PEP:Pyr PTS | Phosphoenolpyruvate + Trehalose => Pyruvate + alpha,alpha-Trehalose 6-phosphate | cytosol | 2.7.1.69 | COBRAProtein714 and COBRAProtein715 and COBRAProtein23 and COBRAProtein24 | -
TRPt6: L-tryptophan transport in/out via proton symport | H+ (h_e) + L-Tryptophan (trp-L_e) <=> H+ (h_c) + L-Tryptophan (trp-L_c) | cytosol | - | - | -
TYRt6: L-tyrosine transport in/out via proton symport | H+ (h_e) + L-Tyrosine (tyr-L_e) <=> H+ (h_c) + L-Tyrosine (tyr-L_c) | cytosol | - | - | -
URAt2: uracil transport in via proton symport | H+ (h_e) + Uracil (ura_e) => H+ (h_c) + Uracil (ura_c) | cytosol | - | COBRAProtein739 | -
VALabc: L-valine transport via ABC system | ATP + H2O + L-Valine => ADP + H+ + Phosphate + L-Valine | cytosol | - | COBRAProtein405 and COBRAProtein406 and COBRAProtein407 and COBRAProtein408 and COBRAProtein409 | -
VALt6: L-valine transport in/out via proton symport | H+ (h_e) + L-Valine (val-L_e) <=> H+ (h_c) + L-Valine (val-L_c) | cytosol | - | COBRAProtein412 or COBRAProtein410 or COBRAProtein411 | -
XANt2: xanthine transport in via proton symport | H+ (h_e) + Xanthine (xan_e) => H+ (h_c) + Xanthine (xan_c) | cytosol | - | COBRAProtein742 | -
ZN2abc2: zinc transport in via ABC system | ATP + H2O + Zinc => ADP + H+ + Phosphate + Zinc | cytosol | - | COBRAProtein744 | -
ARGabc: L-arginine transport via ABC system | L-Arginine + ATP + H2O => ADP + L-Arginine + H+ + Phosphate | cytosol | 3.6.3.21 | COBRAProtein748 and COBRAProtein329 and COBRAProtein747 | -
FCCabc: Fe3 ATP transport | ATP + fe3 + H2O => ADP + Iron (Fe3+) + H+ + Phosphate | cytosol | - | COBRAProtein751 and COBRAProtein752 and COBRAProtein753 | -
GALt2: D galactose transport in via proton symport | gal + H+ => D-Galactose + H+ | cytosol | - | COBRAProtein426 | -
METDabc: D-methionine ABC transporter ATPase | ATP + H2O + met-D => ADP + H+ + D-Methionine + Phosphate | cytosol | - | COBRAProtein754 and COBRAProtein756 and COBRAProtein755 | -
METabc: L-methionine transport via ABC system | ATP + H2O + L-Methionine => ADP + H+ + L-Methionine + Phosphate | cytosol | - | COBRAProtein754 and COBRAProtein756 and COBRAProtein755 | -
PROabc: ABC transporter of L-proline | ATP + H2O + L-Proline => ADP + H+ + Phosphate + L-Proline | cytosol | - | COBRAProtein153 | -
AKGt6: Transport of a ketoglutarate extracellular | akg + H+ <=> 2-Oxoglutarate + H+ | cytosol | - | COBRAProtein767 | -
Cot2: cobalt Co2 transport via diffusion | CO2 <=> Co2 | cytosol | - | COBRAProtein777 | -
Kt2: Potassium transport | k <=> Potassium | cytosol | - | COBRAProtein783 | -
MNt6: manganese transport in via proton symport | H+ (h_e) + Mn2+ (mn2_e) => H+ (h_c) + Mn2+ (mn2_c) | cytosol | - | COBRAProtein786 or COBRAProtein784 or COBRAProtein785 | -
NAt3: sodium transport out via proton antiport | H+ (h_c) + Sodium (na1_e) <=> H+ (h_e) + Sodium (na1_c) | cytosol | - | COBRAProtein790 or COBRAProtein789 or COBRAProtein791 or COBRAProtein787 or COBRAProtein788 | -
ARABabc: arabinose ABC transporter permease | L-Arabinose + ATP + H2O => ADP + L-Arabinose + H+ + Phosphate | cytosol | - | COBRAProtein795 and COBRAProtein794 | -
ASCBt2: vitamin C permease | ascb-L + H+ => L-Ascorbate + H+ | cytosol | - | COBRAProtein379 | -
CYANTt: Cyanate permease | cyanate => Cyanate + H+ | cytosol | - | COBRAProtein797 | -
Coabc: Cobalt transport via ABC system | Co2 + ATP + H2O => CO2 + ADP + H+ + Phosphate | cytosol | - | (COBRAProtein799 and COBRAProtein798 and COBRAProtein802 and COBRAProtein801 and COBRAProtein800 and COBRAProtein806 and COBRAProtein805 and COBRAProtein804) or (COBRAProtein803 and COBRAProtein808) or COBRAProtein807 | -
Cot: Co cation transporter | Co2 => CO2 | cytosol | - | COBRAProtein809 or COBRAProtein777 | -
FRUpts2: D-fructose transport via PEP:Pyr PTS (f6p generating) | D-Fructose + Phosphoenolpyruvate => D-Fructose 6-phosphate + Pyruvate | cytosol | 2.7.1.69 | COBRAProtein467 or COBRAProtein464 or COBRAProtein796 | -
FRUt2: Fructose permease | D-Fructose (fru_e) + H+ (h_e) => D-Fructose (fru_c) + H+ (h_c) | cytosol | - | COBRAProtein99 | -
GLCt2: D-glucose permease | D-Glucose (glc-D_e) + H+ (h_e) => D-Glucose (glc-D_c) + H+ (h_c) | cytosol | - | COBRAProtein811 | -
GLYCt2: glycerol uptake facilitator related permease | Glycerol (glyc_e) + H+ (h_e) => Glycerol (glyc_c) + H+ (h_c) | cytosol | - | COBRAProtein356 or COBRAProtein354 | -
HCO3abc: ABC transporter of hydrogen carbonate | ATP + H2O + hco3 => ADP + H+ + Bicarbonate + Phosphate | cytosol | - | COBRAProtein154 | -
LCTSt4: lactose sodium symporter | Lactose (lcts_e) + Sodium (na1_e) => Lactose (lcts_c) + Sodium (na1_c) | cytosol | - | COBRAProtein425 | -
MALTt2: Maltose transporter | H+ (h_e) + Maltose (malt_e) => H+ (h_c) + Maltose (malt_c) | cytosol | - | COBRAProtein814 or COBRAProtein816 or COBRAProtein815 | -
MALt4: Na+/malate symporter | L-Malate (mal-L_e) + Sodium (na1_e) => L-Malate (mal-L_c) + Sodium (na1_c) | cytosol | - | COBRAProtein442 | -
Moabc: Molybdenum transport via ABC system | Mo2 + ATP + H2O => Molybdenum + ADP + H+ + Phosphate | cytosol | - | COBRAProtein818 and COBRAProtein803 and COBRAProtein808 | -
NH4t2: ammonia permease | H+ (h_e) + Ammonium (nh4_e) => H+ (h_c) + Ammonium (nh4_c) | cytosol | - | COBRAProtein509 | -
Niabc: Nickel transport via ABC system | Ni2 + ATP + H2O => Nickel + ADP + H+ + Phosphate | cytosol | - | COBRAProtein819 or (COBRAProtein818 and COBRAProtein803 and COBRAProtein808) | -
RIBabc: ribose ABC transporter permease | ATP + H2O + D-Ribose => ADP + H+ + Phosphate + D-Ribose | cytosol | 3.6.3.17 | COBRAProtein795 | -
XYLSDt4: Na+/xyloside symporter related transporter | Sodium (na1_e) + xyloside (xyloside_e) => Sodium (na1_c) + xyloside (xyloside_c) | cytosol | - | COBRAProtein823 | -
XYLabc: xylose ABC transporter permease | ATP + H2O + xyl-D => ADP + H+ + Phosphate + D-Xylose | cytosol | - | COBRAProtein824 | -
XYLt2: D-xylose proton-symporter | H+ + xyl-D => H+ + D-Xylose | cytosol | - | COBRAProtein99 | -
Znt: Zn cation transporter | Zinc (zn2_e) => Zinc (zn2_c) | cytosol | - | COBRAProtein809 | -
ACTNabc: Acetoin ABC transporter | (R)-Acetoin + ATP + H2O => (R)-Acetoin + ADP + H+ + Phosphate | cytosol | - | COBRAProtein827 or COBRAProtein828 | -
GLYCPabc: Glycerol-3-phosphate transport via ABC system | ATP + glyc3p + H2O => ADP + sn-Glycerol 3-phosphate + H+ + Phosphate | cytosol | - | COBRAProtein829 or COBRAProtein794 | -
SO3tex: sulfite transport via diffusion | Sulfite => so3 | cytosol | - | COBRAProtein830 | -
PPAtr: Propionate transport, diffusion | Propionate (n-C3:0) <=> ppa | cytosol | - | - | -
H2O2t: H2O2 diffusion, extracellular | h2o2 <=> Hydrogen peroxide | cytosol | - | - | -
STYSEt2: Stachyose transport | H+ + styse => H+ + Stachyose | cytosol | - | COBRAProtein426 | -
GGLt2: Galactosylglycerol transport | ggl + H+ => Galactosylglycerol + H+ | cytosol | - | COBRAProtein426 | -
1DGALIt2: Galactosylinositol transport | 1Dgali + H+ => 1 alpha D Galactosyl myo inositol + H+ | cytosol | - | COBRAProtein426 | -
EPMt2: Epimelibiose transport | epm + H+ => Epimelibiose + H+ | cytosol | - | COBRAProtein426 | -
ACMUMpts: N-acetylmuramate transport via PEP:Pyr PTS | acmum + Phosphoenolpyruvate => N-acetylmuramate 6-phosphate + Pyruvate | cytosol | 2.7.1.69 | COBRAProtein833 and COBRAProtein146 and COBRAProtein318 | -
STRCHt2: Starch transport via proton symport | H+ + strch => H+ + Starch | cytosol | - | COBRAProtein814 | - Closed in the default model.
STRCHabc: Starch transport via ABC system | ATP + H2O + strch => ADP + Phosphate + Starch | cytosol | - | COBRAProtein456 and COBRAProtein457 and COBRAProtein458 and COBRAProtein459 | -
KESTOpts: Kestose transport via PTS system | kesto + Phosphoenolpyruvate => Kestose 6 phosphate + Pyruvate | cytosol | 2.7.1.69 | (COBRAProtein694 and COBRAProtein23 and COBRAProtein24) or (COBRAProtein695 and COBRAProtein23 and COBRAProtein24) or (COBRAProtein318 and COBRAProtein319 and COBRAProtein23 and COBRAProtein24) | -
FFSD_2: beta-fructofuranosidase(Kestose) | H2O + Kestose 6 phosphate => D-Fructose + Sucrose 6-phosphate | cytosol | 3.2.1.26 | COBRAProtein260 | -
CH4St: methanethiol diffusion | Methanethiol <=> ch4s | cytosol | - | - | -
GCALDt: Glycoaldehydye reversible transport | Glycolaldehyde <=> gcald | cytosol | - | - | -
MNLt: Mannitol transport, diffusion | D-Mannitol (mnl_c) => D-Mannitol (mnl_e) | cytosol | - | - | -
MNLpts: mannitol transport via PEP:Pyr PTS | D-Mannitol + Phosphoenolpyruvate => D-Mannitol 1-phosphate + Pyruvate | cytosol | 2.7.1.69 | (COBRAProtein489 and COBRAProtein490 and COBRAProtein23 and COBRAProtein24) or (COBRAProtein23 and COBRAProtein24) | -
ASP_Dt6: D aspartate transport inout via proton symport | asp-D + H+ <=> D-Aspartate + H+ | cytosol | - | COBRAProtein86 | -
RAFFINt2: Raffinose transport in via symport | H+ + raffin => H+ + Raffinose | cytosol | - | COBRAProtein426 | -
MANNTRIt2: Mannotriose transport in via symport | H+ + manntri => H+ + Mannotriose (beta-1,4) | cytosol | - | COBRAProtein426 | -
GALCTNt2: D-gluconate transport via proton symport | D-Galactonate (galctn-D_e) + H+ (h_e) <=> D-Galactonate (galctn-D_c) + H+ (h_c) | cytosol | - | COBRAProtein316 | -
LACpts: Lactose transport via PEP:Pyr PTS | Lactose + Phosphoenolpyruvate => Lactose-6-phosphate + Pyruvate | cytosol | - | (COBRAProtein837 or COBRAProtein144) and COBRAProtein23 and COBRAProtein24 | -
SALCpts: Salicin transport via PEP:Pyr PTS | Phosphoenolpyruvate + salcn => Pyruvate + salcn6p | cytosol | - | COBRAProtein24 | -
SBTt2: D sorbitol transport in via proton symport | H+ (h_e) + D-Sorbitol (sbt-D_e) => H+ (h_c) + D-Sorbitol (sbt-D_c) | cytosol | - | COBRAProtein823 | -
MGt2: Magnesium transport | Magnesium <=> mg2 | cytosol | - | COBRAProtein777 | -
MGt: Mg transport | mg2 => Magnesium | cytosol | - | COBRAProtein809 or COBRAProtein777 | -

Genes: COBRAProtein25, COBRAProtein26, COBRAProtein27, COBRAProtein28, COBRAProtein23, COBRAProtein24, COBRAProtein31, COBRAProtein32, COBRAProtein70, COBRAProtein71, COBRAProtein69, COBRAProtein68, COBRAProtein86, COBRAProtein99, COBRAProtein133, COBRAProtein146, COBRAProtein147, COBRAProtein148, COBRAProtein144, COBRAProtein145, COBRAProtein151, COBRAProtein152, COBRAProtein153, COBRAProtein154, COBRAProtein155, COBRAProtein156, COBRAProtein157, COBRAProtein182, COBRAProtein217, COBRAProtein234, COBRAProtein115, COBRAProtein258, COBRAProtein278, COBRAProtein290, COBRAProtein301, COBRAProtein302, COBRAProtein303, COBRAProtein298, COBRAProtein299, COBRAProtein300, COBRAProtein316, COBRAProtein318, COBRAProtein319, COBRAProtein324, COBRAProtein325, COBRAProtein331, COBRAProtein332, COBRAProtein333, COBRAProtein329, COBRAProtein330, COBRAProtein326, COBRAProtein327, COBRAProtein311, COBRAProtein328, COBRAProtein349, COBRAProtein354, COBRAProtein352, COBRAProtein355, COBRAProtein356, COBRAProtein353, COBRAProtein379, COBRAProtein380, COBRAProtein405, COBRAProtein406, COBRAProtein407, COBRAProtein408, COBRAProtein409, COBRAProtein412, COBRAProtein410, COBRAProtein411, COBRAProtein425, COBRAProtein426, COBRAProtein438, COBRAProtein442, COBRAProtein443, COBRAProtein444, COBRAProtein456, COBRAProtein457, COBRAProtein458, COBRAProtein459, COBRAProtein465, COBRAProtein466, COBRAProtein467, COBRAProtein468, COBRAProtein464, COBRAProtein479, COBRAProtein488, COBRAProtein487, COBRAProtein486, COBRAProtein485, COBRAProtein489, COBRAProtein490, COBRAProtein509, COBRAProtein511, COBRAProtein512, COBRAProtein513, COBRAProtein588, COBRAProtein589, COBRAProtein590, COBRAProtein591, COBRAProtein592, COBRAProtein593, COBRAProtein594, COBRAProtein638, COBRAProtein637, COBRAProtein636, COBRAProtein635, COBRAProtein654, COBRAProtein655, COBRAProtein659, COBRAProtein668, COBRAProtein669, COBRAProtein670, COBRAProtein678, COBRAProtein686, COBRAProtein694, COBRAProtein695, COBRAProtein703, COBRAProtein714, COBRAProtein715, COBRAProtein739, COBRAProtein742, COBRAProtein744, COBRAProtein748, COBRAProtein747, COBRAProtein751, COBRAProtein752, COBRAProtein753, COBRAProtein754, COBRAProtein756, COBRAProtein755, COBRAProtein767, COBRAProtein777, COBRAProtein783, COBRAProtein786, COBRAProtein784, COBRAProtein785, COBRAProtein790, COBRAProtein789, COBRAProtein791, COBRAProtein787, COBRAProtein788, COBRAProtein795, COBRAProtein794, COBRAProtein797, COBRAProtein799, COBRAProtein798, COBRAProtein802, COBRAProtein801, COBRAProtein800, COBRAProtein806, COBRAProtein805, COBRAProtein804, COBRAProtein803, COBRAProtein808, COBRAProtein807, COBRAProtein809, COBRAProtein796, COBRAProtein811, COBRAProtein814, COBRAProtein816, COBRAProtein815, COBRAProtein818, COBRAProtein819, COBRAProtein823, COBRAProtein824, COBRAProtein827, COBRAProtein828, COBRAProtein829, COBRAProtein830, COBRAProtein833, COBRAProtein260, COBRAProtein837